Arhgef12 (MGI:MGI:1916882)
Organism: Mus musculus
Type: Gene Ontology causal activity model

Annotated activities:
- Arhgef12 has G protein-coupled receptor binding [sequence orthology: GO_REF:0000008]
- Arhgef12 acts causally upstream of or within G protein-coupled receptor signaling pathway [sequence orthology: GO_REF:0000008]
Other statements:
- Arhgef12 (located in cytoplasm) [sequence orthology: PMID 23885121]